Organism: Homo sapiens
Category: Protein

Proteins:
5'-nucleotidase (NT5E, P21589)

Compounds and other labels in the diagram:
tRNA(Ala)

Pathway: a (PW124259)